EC 3.1.1.59: juvenile-hormone esterase (BRENDA) (part 3 of 3)

El-Sheikh, E. Characterization and kinetics of juvenile hormone esterase from Spodoptera littoralis (Boisd.) and S. frugiperda (J. E. Smith) (Lepidoptera Noctuidae) (2015), Egypt. J. Biol. Pest Control, 25, 625-630 .
Organisms: Spodoptera frugiperda, Spodoptera littoralis
Substrates and products: 1-naphthyl acetate + H2O -> 1-naphthol + acetate [Spodoptera frugiperda, Spodoptera littoralis]; juvenile hormone III + H2O -> juvenile hormone III acid + methanol [Spodoptera frugiperda, Spodoptera littoralis]
KM: 0.000091 mM for juvenile hormone III (pH not specified in the publication, 30°C) [Spodoptera frugiperda]; 0.000367 mM for juvenile hormone III (pH not specified in the publication, 30°C) [Spodoptera littoralis]
Specific activity: 0.0007 µmol/min/mg (pH not specified in the publication, 30°C) [Spodoptera littoralis]; 0.0025 µmol/min/mg (pH not specified in the publication, 30°C) [Spodoptera frugiperda]
Source tissue: hemolymph [Spodoptera frugiperda, Spodoptera littoralis]; larva (last larval instar) [Spodoptera frugiperda, Spodoptera littoralis]
Subunits: x * 65000, SDS-PAGE [Spodoptera frugiperda, Spodoptera littoralis]
pI: 5 (isoelectric focusing) [Spodoptera frugiperda, Spodoptera littoralis]

Saito, Y.; Kamita, S.G.; Hammock, B.D.; Kunimi, Y.; Inoue, M.N.; Nakai, M. Juvenile hormone (JH) esterase activity but not JH epoxide hydrolase activity is downregulated in larval Adoxophyes honmai following nucleopolyhedroviruses infection (2015), J. Insect Physiol., 80, 71-80 .
Organisms: Adoxophyes honmai
Protein: A0A0G4DCW7
Function: physiological function (penultimate (4th) instar larvae infected with nucleopolyhedroviruses AdhoNPV or AdorNPV show a marked decrease in JHE activity. The mean survival time is 9.7 and 8.2 days, respectively. The larvae molt once but do not pupate)

Gu, X.; Kumar, S.; Kim, E.; Kim, Y. A whole genome screening and RNA interference identify a juvenile hormone esterase-like gene of the diamondback moth, Plutella xylostella (2015), J. Insect Physiol., 80, 81-87 .
Organisms: Plutella xylostella
Function: physiological function (knockdown of expression by RNAi reduces juvenile hormone esterase activity and interrupts pupal development with a significant increase of larval period)
Source tissue: larva (high expression at the early last instar)
Subunits: x * 64610, calculated from sequence
pI: 5.3 (calculated from sequence)
Names used: Px004817

Steiner, C.; Bozzolan, F.; Montagne, N.; Maibeche, M.; Chertemps, T. Neofunctionalization of "Juvenile Hormone Esterase Duplication" in Drosophila as an odorant-degrading enzyme towards food odorants (2017), Sci. Rep., 7, 12629 .
Organisms: Drosophila melanogaster
Substrates and products: ethyl acetate + H2O -> ethanol + acetate; ethyl butanoate + H2O -> ethanol + butanoate; ethyl propionate + H2O -> ethanol + propionate
Function: physiological function (ab1A olfactory neurons of jhedup mutant flies exhibit an increased response to certain food acetates. Mutant flies show a higher sensitivity towards the same odorants in behavioural assays)
Source tissue: antenna (highly and broadly expressed in the third antennal segment); sensillum (highly expressed in large basiconic sensilla)
Names used: JHEdup; juvenile hormone esterase duplication